Pheophytin a
KEGG compound C05797

[Properties]
Formula: C55H74N4O5
Exact mass: 870.5659
Mol weight: 871.20

[Reactions]
Chlorophyll a + 2 H+ <=> Pheophytin a + Magnesium cation (R08584, EC 4.99.1.10)

[Pathways]
Porphyrin metabolism (map00860)
Biosynthesis of secondary metabolites (map01110)

[Cross-references]
PubChem: 8092
ChEBI: 44898 8108
PDB-CCD: PHO[PDBj]
NIKKAJI: J37.089D
